3-Methylglutaconic Aciduria Type I
Source: PathBank, through Pathway Commons. Organism: Homo sapiens.
Pathway Commons derived these pairs by rule from the database's reactions. Any PMIDs belong to those reactions, and may not test the pair.

Relations between its molecules:
- ABAT catalyses a step that precedes the step catalysed by ALDH2, AOX1; ALDH6A1 [PMID 1527093, 6418146, 10947204, 11238307, 15304357].
- ACAA2 catalyses a step that precedes the step catalysed by ACAT1 [PMID 676035, 3709573, 4721607, 7649996, 7775433, 7923814 and 14 more]; ALDH6A1 [PMID 1527093, 4721607, 6418146, 7649996, 7775433, 7923814 and 11 more]; DBT [PMID 1429740, 2188967, 2914958, 4721607, 7649996, 7775433 and 15 more]; HMGCS2 [PMID 7649996, 7775433, 7893153, 7923814, 9469587, 9568246 and 10 more]; PCCA, PCCB [PMID 3460076, 8188292, 9469587, 9819701, 10407780].
- ACAD8 catalyses a step that precedes the step catalysed by ACADM, ACADS, ACADSB; ECHS1 [PMID 2565344, 3035565, 7558027, 7698750, 8276399, 8824301 and 8 more].
- ACADM catalyses a step that precedes the step catalysed by ACAD8, ACADSB [PMID 1047780, 2565344, 3035565, 7698750, 8276399, 8973539 and 10 more]; ACADS [PMID 1047780, 2565344, 3035565, 7698750, 8276399, 8973539 and 9 more]; ECHS1 [PMID 1047780, 2565344, 3035565, 3597357, 7558027, 7698750 and 19 more]; IVD [PMID 1047780, 8973539, 9214289, 9469587, 9819701, 10407780 and 1 more].
- ACADS catalyses a step that precedes the step catalysed by ACAD8, ACADSB [PMID 2565344, 3035565, 7698750, 8276399, 12359132, 12359260 and 1 more]; ACADM [PMID 2565344, 3035565, 7698750, 8276399, 12359132, 12359260 and 3 more]; ECHS1 [PMID 2565344, 3035565, 3597357, 7558027, 7698750, 8276399 and 9 more]; IVD.
- ACADSB catalyses a step that precedes the step catalysed by ACAD8 [PMID 1047780, 2565344, 3035565, 7698750, 8276399, 8973539 and 8 more]; ACADM [PMID 1047780, 1730577, 1912723, 2565344, 3035565, 7318031 and 14 more]; ACADS [PMID 1047780, 2565344, 3035565, 7698750, 8276399, 8973539 and 9 more]; ECHS1 [PMID 1047780, 1730577, 1912723, 1988037, 2112956, 2565344 and 21 more]; IVD [PMID 1047780, 8973539, 9214289, 9469587, 9819701, 10407780 and 1 more].
- ACAT1 catalyses a step that precedes the step catalysed by ACAA2 [PMID 676035, 3597357, 3709573, 4062874, 4721607, 7649996 and 17 more]; ALDH2; ALDH6A1 [PMID 676035, 1527093, 6418146, 10947204, 17371050, 20167786 and 1 more]; BCKDHA, DBT [PMID 676035, 1429740, 2188967, 2365818, 2914958, 3718468 and 8 more]; BCKDHB [PMID 676035, 1429740, 2188967, 2365818, 2699399, 2914958 and 10 more]; DLD [PMID 676035, 1429740, 1542694, 2188967, 2365818, 2914958 and 19 more]; HMGCS2 [PMID 676035, 3709573, 5725512, 7893153, 11479731, 17371050]; OXCT1 [PMID 10964512, 11756565].
- ALDH6A1 catalyses a step that precedes the step catalysed by ACADM [PMID 1527093, 2565344, 3035565, 7698750, 8276399, 10947204 and 3 more]; ACAT1 [PMID 676035, 1527093, 6418146, 10947204, 17371050]; HMGCS2 [PMID 1527093, 6418146, 7893153, 10947204]; MCCC1, MCCC2 [PMID 10947204, 11170888]; PCCA, PCCB [PMID 1527093, 3460076, 6765947, 8188292, 8434582, 10947204 and 2 more].
- AUH catalyses a step that precedes the step catalysed by HMGCL [PMID 3082934, 8027038, 11129331, 11738050, 12434311].
- BCAT1 catalyses a step that precedes the step catalysed by BCKDHA, BCKDHB [PMID 2365818, 6933702, 9621512].
- BCKDHA catalyses a step that precedes the step catalysed by BCKDHB [PMID 1429740, 2699399, 2914958, 9665099]; PCCA, PCCB [PMID 3718468, 8434582].
- BCKDHB catalyses a step that precedes the step catalysed by BCKDHA; PCCA, PCCB [PMID 3718468, 8434582].
- DBT catalyses a step that precedes the step catalysed by ACAD8 [PMID 1429740, 2365818, 2914958, 11013134]; ACADM [PMID 1429740, 2914958, 11013134]; ACADSB [PMID 1429740, 2914958, 9621512, 11013134]; ACADS, DLD; IVD [PMID 1429740, 2365818, 2914958, 7640268, 9214289]; PCCA, PCCB [PMID 3718468, 8434582].
- DLD catalyses a step that precedes the step catalysed by BCKDHA, HSD17B10; BCKDHB [PMID 1429740, 2699399, 2914958, 9665099, 15355973]; HMGCS2 [PMID 3174635, 7893153, 9045657, 11479731, 12372595, 16049940 and 1 more]; PCCA, PCCB [PMID 3718468, 8434582].
- ECHS1 catalyses a step that precedes the step catalysed by ABAT; ACADM [PMID 1047780, 2565344, 3035565, 7698750, 7923814, 8188708 and 15 more]; ALDH2 [PMID 12654921, 20195903, 20490924]; ALDH6A1 [PMID 1527093, 6418146, 8188708, 10947204, 11580916]; AOX1 [PMID 4452359, 6137188, 7567999, 7834997, 8962082, 11750882]; HIBCH [PMID 8824301, 13457352, 26251176]; HMGCS2 [PMID 7893153, 20195903, 20490924]; HSD17B10 [PMID 1121275, 4452359, 6137188, 7558027, 7567999, 7649996 and 26 more].
- HIBADH catalyses a step that precedes the step catalysed by ABAT [PMID 7527207, 16466957]; ALDH2, AOX1; ALDH6A1 [PMID 1527093, 7527207, 10947204, 13416257, 16466957].
- HIBCH catalyses a step that precedes the step catalysed by ACAA2 [PMID 13457352, 18371312]; ACAT1 [PMID 3709573, 5725512, 8824301, 13457352, 17371050]; ALDH2, ECHS1; ALDH6A1 [PMID 1527093, 8824301, 10947204, 13457352]; BCKDHA, BCKDHB, DBT [PMID 2188967, 2365818, 3718468, 7918575, 8824301, 9621512 and 4 more]; DLD [PMID 2188967, 2365818, 3174635, 3718468, 7918575, 8076640 and 12 more]; HIBADH [PMID 8824301, 13416257, 13457352, 16466957].
- HMGCL catalyses a step that precedes the step catalysed by ACAA2 [PMID 4721607, 7649996, 7775433, 7923814, 8241273, 8440722 and 10 more]; ACAT1 [PMID 676035, 8027038, 8440722, 11129331, 17371050, 20167786 and 1 more]; HMGCS2 [PMID 7893153, 8027038, 8440722, 11129331, 11479731]; OXCT1 [PMID 6016620, 8027038, 8440722, 8751852, 10964512, 11129331 and 1 more].
- HMGCS2 catalyses a step that precedes the step catalysed by ACAA2 [PMID 7649996, 7775433, 7893153, 7923814, 9469587, 9568246 and 10 more]; ACADSB, ALDH2; ACAT1 [PMID 676035, 3709573, 5725512, 7893153, 11479731, 17371050]; ALDH6A1 [PMID 1527093, 6418146, 7893153, 10947204, 11479731]; BCKDHA, DBT [PMID 1429740, 2188967, 2365818, 2914958, 3718468, 7893153 and 6 more]; BCKDHB [PMID 1429740, 2188967, 2365818, 2699399, 2914958, 3718468 and 8 more]; DLD [PMID 1429740, 1542694, 2188967, 2365818, 2914958, 3174635 and 17 more]; HMGCL [PMID 7893153, 8027038, 8440722, 11129331, 11479731].
- HSD17B10 catalyses a step that precedes the step catalysed by ACAA2 [PMID 7567999, 7649996, 7775433, 7846063, 7923814, 7946524 and 15 more]; ALDH2, DLD; HMGCS2 [PMID 7893153, 17143551, 17143552].
- IVD catalyses a step that precedes the step catalysed by ACADM, ACADS, ACADSB.
- MCEE catalyses a step that precedes the step catalysed by MMUT [PMID 1346616, 1670635, 1970180, 1977311, 2567699, 7909321 and 13 more].
- MMUT catalyses a step that precedes the step catalysed by OXCT1 [PMID 1346616, 2567699, 6016620, 8751852, 8990001, 10964512 and 7 more].
- OXCT1 catalyses a step that precedes the step catalysed by ACAA2 [PMID 18371312]; ACAT1 [PMID 3709573, 6016620, 8751852, 10964512, 11756565, 17371050]; HMGCS2 [PMID 6016620, 7893153, 8751852, 10964512, 11479731, 11756565].
- Each of PCCA, PCCB catalyses a step that precedes the step catalysed by MCEE [PMID 3460076, 6765947, 8188292, 8434582, 11481338, 13752080 and 2 more].
- Coenzyme A is consumed under control of ACAA2, ALDH6A1, DBT.
- acetoacetic acid is consumed under control of OXCT1 [PMID 8751852, 11756565].
- acetoacetyl-CoA is consumed under control of HMGCS2.
- acetyl-CoA is consumed under control of ACAT1, HMGCS2.
- water is consumed under control of ALDH2, ALDH6A1, HMGCS2.
- succinyl-CoA is consumed under control of OXCT1.
- (2S,3S)-3-hydroxy-2-methylbutanoyl-CoA is consumed under control of HSD17B10 [PMID 12696021, 15342248].
- (R)-methylmalonyl-CoA is consumed under control of MMUT [PMID 1670635, 1970180, 1977311, 2567699, 7909321, 8990001 and 10 more].
- (S)-methylmalonyl-CoA is consumed under control of MCEE [PMID 11481338, 13934211].
- (3S)-3-hydroxy-3-methylglutaryl-CoA is consumed under control of HMGCL [PMID 8440722, 11111079, 11129331].
- 2-methylacetoacetyl-CoA is consumed under control of ACAA2, HSD17B10.
- 2-methylbutanoyl-CoA is consumed under control of ACADM, ACADS, ACADSB.
- 2-methylcrotonoyl-CoA is consumed under control of ACADM, ECHS1.
- isobutyryl-CoA is consumed under control of ACAD8, ACADM, ACADS, ACADSB.
- 3-methylbut-2-enoyl-CoA is consumed under control of ACADM, MCCC1, MCCC2.
- isovaleryl-CoA is consumed under control of ACADM, IVD.
- trans-3-methylglutaconyl-CoA is consumed under control of AUH [PMID 3082934, 11738050, 12434311].
- propionyl-CoA is consumed under control of PCCA, PCCB [PMID 6765947, 13752080, 16023992].
- Each of L-leucine, L-valine, L-isoleucine is consumed under control of BCAT1 [PMID 6933702, 9165094].
- NAD(+) is consumed under control of ALDH2, ALDH6A1, DLD.
- Each of L-glutamic acid, (S)-3-aminoisobutyric acid is consumed under control of ABAT.
- Each of 3-methyl-2-oxobutanoic acid, lipoamide, 3-methyl-2-oxovaleric acid, 4-methyl-2-oxopentanoic acid, 2-methyl-1-hydroxypropylthiamine diphosphate, 3-Methyl-1-hydroxybutyl-ThPP, thiamine(1+) diphosphate is consumed under control of BCKDHA, BCKDHB.
- hydrogencarbonate is consumed under control of MCCC1, MCCC2 [PMID 7059658, 7356336, 11170888, 11181649, 11406611, 16023992]; PCCA, PCCB [PMID 3460076, 8188292, 8434582].
- Each of S(8)-(2-methylpropanoyl)dihydrolipoamide, S(8)-(3-methylbutanoyl)dihydrolipoamide, S(8)-(2-methylbutanoyl)dihydrolipoamide is consumed under control of DBT.
- dihydrolipoamide is consumed under control of DLD [PMID 15355973].
- methacrylyl-CoA is consumed under control of ACADM; ECHS1 [PMID 9073515, 26251176].
- (S)-methylmalonaldehydic acid is consumed under control of ABAT, ALDH2, ALDH6A1, AOX1.
- (S)-3-hydroxyisobutyryl-CoA is consumed under control of HIBCH [PMID 8824301].
- 3-hydroxyisovaleryl-CoA is consumed under control of ECHS1.
- 2-oxoglutaric acid is consumed under control of ABAT, BCAT1.
- (S)-3-hydroxyisobutyric acid is consumed under control of ECHS1, HIBADH.
- Coenzyme A is used to produce 2-methylbutanoyl-CoA, NADH, acetyl-CoA, dihydrolipoamide, hydrogencarbonate, isobutyryl-CoA, isovaleryl-CoA, propionyl-CoA.
- Each of acetoacetic acid, succinyl-CoA is used to produce acetoacetyl-CoA, succinic acid.
- acetoacetyl-CoA is used to produce (3S)-3-hydroxy-3-methylglutaryl-CoA, Coenzyme A.
- acetyl-CoA is used to produce (3S)-3-hydroxy-3-methylglutaryl-CoA, Coenzyme A, acetoacetyl-CoA.
- water is used to produce (3S)-3-hydroxy-3-methylglutaryl-CoA, Coenzyme A, NADH, methylmalonic acid, propionyl-CoA; hydrogencarbonate [PMID 7011879, 7574487, 7672338, 10677517, 10938543, 11101628 and 10 more].
- (2S,3S)-3-hydroxy-2-methylbutanoyl-CoA is used to produce 2-methylacetoacetyl-CoA [PMID 12696021, 15342248].
- (R)-methylmalonyl-CoA is used to produce succinyl-CoA.
- (S)-methylmalonyl-CoA is used to produce (R)-methylmalonyl-CoA [PMID 11481338, 13934211].
- (3S)-3-hydroxy-3-methylglutaryl-CoA is used to produce acetoacetic acid [PMID 8440722]; acetyl-CoA.
- 2-methylacetoacetyl-CoA is used to produce acetyl-CoA; (2S,3S)-3-hydroxy-2-methylbutanoyl-CoA [PMID 12696021, 15342248]; propionyl-CoA [PMID 17371050].
- 2-methylbutanoyl-CoA is used to produce 2-methylcrotonoyl-CoA.
- 2-methylcrotonoyl-CoA is used to produce (2S,3S)-3-hydroxy-2-methylbutanoyl-CoA, 2-methylbutanoyl-CoA.
- isobutyryl-CoA is used to produce methacrylyl-CoA.
- 3-methylbut-2-enoyl-CoA is used to produce isovaleryl-CoA, trans-3-methylglutaconyl-CoA.
- Each of isovaleryl-CoA, 3-hydroxyisovaleryl-CoA is used to produce 3-methylbut-2-enoyl-CoA.
- trans-3-methylglutaconyl-CoA is used to produce (3S)-3-hydroxy-3-methylglutaryl-CoA.
- propionyl-CoA is used to produce (S)-methylmalonyl-CoA [PMID 6765947, 13752080, 16023992].
- L-leucine is used to produce 4-methyl-2-oxopentanoic acid, L-glutamic acid.
- NAD(+) is used to produce NADH, hydrogencarbonate, hydron, lipoamide, methylmalonic acid, propionyl-CoA.
- L-glutamic acid is used to produce (S)-3-aminoisobutyric acid, 2-oxoglutaric acid.
- L-valine is used to produce 3-methyl-2-oxobutanoic acid, L-glutamic acid.
- Each of 3-methyl-2-oxobutanoic acid, 3-methyl-2-oxovaleric acid is used to produce 2-methyl-1-hydroxypropylthiamine diphosphate.
- L-isoleucine is used to produce 3-methyl-2-oxovaleric acid, L-glutamic acid.
- lipoamide is used to produce S(8)-(2-methylbutanoyl)dihydrolipoamide, S(8)-(2-methylpropanoyl)dihydrolipoamide, S(8)-(3-methylbutanoyl)dihydrolipoamide [PMID 11839747, 12387880, 15576032]; thiamine(1+) diphosphate.
- hydrogencarbonate is used to produce (S)-methylmalonyl-CoA; trans-3-methylglutaconyl-CoA [PMID 7356336, 11181649, 11406611, 16023992].
- S(8)-(2-methylpropanoyl)dihydrolipoamide is used to produce isobutyryl-CoA; dihydrolipoamide [PMID 1429740, 1943690, 2699399, 7963542, 9665099, 10966480].
- dihydrolipoamide is used to produce NADH, hydron; lipoamide [PMID 15355973].
- S(8)-(3-methylbutanoyl)dihydrolipoamide is used to produce isovaleryl-CoA; dihydrolipoamide [PMID 1943690].
- methacrylyl-CoA is used to produce isobutyryl-CoA; (S)-3-hydroxyisobutyryl-CoA [PMID 9073515, 26251176].
- (S)-methylmalonaldehydic acid is used to produce (S)-3-aminoisobutyric acid, 2-oxoglutaric acid, NADH, hydrogen peroxide, hydrogencarbonate, methylmalonic acid, propionyl-CoA.
- (S)-3-hydroxyisobutyryl-CoA is used to produce (S)-3-hydroxyisobutyric acid, Coenzyme A.
- S(8)-(2-methylbutanoyl)dihydrolipoamide is used to produce 2-methylbutanoyl-CoA; dihydrolipoamide [PMID 1943690].
- methylmalonic acid is used to produce (R)-methylmalonyl-CoA.
- 2-oxoglutaric acid is used to produce (S)-methylmalonaldehydic acid, 3-methyl-2-oxobutanoic acid, 3-methyl-2-oxovaleric acid, 4-methyl-2-oxopentanoic acid, L-glutamic acid.
- (S)-3-aminoisobutyric acid is used to produce (S)-methylmalonaldehydic acid, L-glutamic acid.
- (S)-3-hydroxyisobutyric acid is used to produce (S)-methylmalonaldehydic acid.
- 4-methyl-2-oxopentanoic acid is used to produce 3-Methyl-1-hydroxybutyl-ThPP.
- 2-methyl-1-hydroxypropylthiamine diphosphate is used to produce S(8)-(2-methylbutanoyl)dihydrolipoamide, S(8)-(2-methylpropanoyl)dihydrolipoamide, thiamine(1+) diphosphate.
- 3-Methyl-1-hydroxybutyl-ThPP is used to produce S(8)-(3-methylbutanoyl)dihydrolipoamide, thiamine(1+) diphosphate.
- thiamine(1+) diphosphate is used to produce 2-methyl-1-hydroxypropylthiamine diphosphate, 3-Methyl-1-hydroxybutyl-ThPP.
- ABAT controls production of (S)-3-aminoisobutyric acid, (S)-methylmalonaldehydic acid, 2-oxoglutaric acid, L-glutamic acid.
- ACAA2 controls production of acetyl-CoA, propionyl-CoA.
- ACAD8 controls production of methacrylyl-CoA [PMID 9889013, 11013134, 12359132, 14752098].
- ACADM controls production of 2-methylbutanoyl-CoA, 2-methylcrotonoyl-CoA, 3-methylbut-2-enoyl-CoA, isobutyryl-CoA, isovaleryl-CoA; methacrylyl-CoA [PMID 11013134].
- ACADS controls production of 2-methylcrotonoyl-CoA, methacrylyl-CoA.
- ACADSB controls production of 2-methylcrotonoyl-CoA [PMID 10832746, 11013134]; methacrylyl-CoA.
- ACAT1 controls production of Coenzyme A, acetoacetyl-CoA.
- ALDH2 controls production of NADH, methylmalonic acid.
- ALDH6A1 controls production of propionyl-CoA [PMID 1527093, 10947204]; NADH; hydrogencarbonate [PMID 10947204].
- AOX1 controls production of hydrogen peroxide [PMID 43154, 6380540, 11050152, 11306106, 14709625, 22279051]; methylmalonic acid.
- AUH controls production of (3S)-3-hydroxy-3-methylglutaryl-CoA [PMID 3082934, 12434311].
- BCAT1 controls production of 3-methyl-2-oxovaleric acid, 4-methyl-2-oxopentanoic acid, L-glutamic acid; 3-methyl-2-oxobutanoic acid [PMID 16141215].
- BCKDHA controls production of 2-methyl-1-hydroxypropylthiamine diphosphate, 3-Methyl-1-hydroxybutyl-ThPP, S(8)-(2-methylbutanoyl)dihydrolipoamide, S(8)-(2-methylpropanoyl)dihydrolipoamide, S(8)-(3-methylbutanoyl)dihydrolipoamide, thiamine(1+) diphosphate.
- BCKDHB controls production of S(8)-(2-methylpropanoyl)dihydrolipoamide [PMID 2699399, 9665099]; 2-methyl-1-hydroxypropylthiamine diphosphate, 3-Methyl-1-hydroxybutyl-ThPP, S(8)-(2-methylbutanoyl)dihydrolipoamide, S(8)-(3-methylbutanoyl)dihydrolipoamide, thiamine(1+) diphosphate.
- DBT controls production of 2-methylbutanoyl-CoA, dihydrolipoamide, isobutyryl-CoA, isovaleryl-CoA.
- DLD controls production of NADH, hydron; lipoamide [PMID 15355973].
- ECHS1 controls production of (2S,3S)-3-hydroxy-2-methylbutanoyl-CoA, (S)-methylmalonaldehydic acid, 3-methylbut-2-enoyl-CoA; (S)-3-hydroxyisobutyryl-CoA [PMID 9073515, 26251176].
- HIBADH controls production of (S)-methylmalonaldehydic acid.
- HIBCH controls production of (S)-3-hydroxyisobutyric acid, Coenzyme A.
- HMGCL controls production of acetoacetic acid [PMID 8440722]; acetyl-CoA.
- HMGCS2 controls production of Coenzyme A; (3S)-3-hydroxy-3-methylglutaryl-CoA [PMID 1358203, 7893153, 11479731].
- HSD17B10 controls production of (2S,3S)-3-hydroxy-2-methylbutanoyl-CoA; 2-methylacetoacetyl-CoA [PMID 12696021, 15342248].
- IVD controls production of 3-methylbut-2-enoyl-CoA.
- Each of MCCC1, MCCC2 controls production of trans-3-methylglutaconyl-CoA [PMID 7356336, 11170888, 11181649, 11406611, 16023992].
- MCEE controls production of (R)-methylmalonyl-CoA [PMID 11481338, 13934211].
- MMUT controls production of succinyl-CoA.
- OXCT1 controls production of acetoacetyl-CoA, succinic acid.
- Each of PCCA, PCCB controls production of (S)-methylmalonyl-CoA [PMID 6765947, 13752080, 16023992].
- Coenzyme A reacts with (S)-methylmalonaldehydic acid, 2-methylacetoacetyl-CoA, NAD(+), S(8)-(2-methylbutanoyl)dihydrolipoamide, S(8)-(2-methylpropanoyl)dihydrolipoamide, S(8)-(3-methylbutanoyl)dihydrolipoamide, water.
- acetoacetic acid reacts with succinyl-CoA.
- acetoacetyl-CoA reacts with acetyl-CoA, water.
- acetyl-CoA reacts with water.
- water reacts with (S)-methylmalonaldehydic acid, NAD(+).
- Each of 3-methylbut-2-enoyl-CoA, propionyl-CoA reacts with hydrogencarbonate.
- Each of L-leucine, L-valine, L-isoleucine reacts with 2-oxoglutaric acid.
- NAD(+) reacts with (S)-methylmalonaldehydic acid, dihydrolipoamide.
- L-glutamic acid reacts with (S)-methylmalonaldehydic acid.
- Each of 3-methyl-2-oxobutanoic acid, 3-methyl-2-oxovaleric acid, 4-methyl-2-oxopentanoic acid reacts with thiamine(1+) diphosphate.
- lipoamide reacts with 2-methyl-1-hydroxypropylthiamine diphosphate, 3-Methyl-1-hydroxybutyl-ThPP.
- 2-oxoglutaric acid reacts with (S)-3-aminoisobutyric acid.
- 2-methyl-1-hydroxypropylthiamine diphosphate reacts with 3-Methyl-1-hydroxybutyl-ThPP.
- Found in complexes with one another: BCKDHA, BCKDHB [PMID 3593587, 10745006, 14681455, 17329260].

Genes (30): ABAT, ACAA2, ACAD8, ACADM, ACADS, ACADSB, ACAT1, ALDH2, ALDH6A1, AOX1, AUH, BCAT1, BCKDHA, BCKDHB, DBT, DLD, ECHS1, HIBADH, HIBCH, HMGCL, HMGCS2, HSD17B10, IVD, MCCC1, MCCC2, MCEE, MMUT, OXCT1, PCCA, PCCB
Small molecules (47): (2S,3S)-3-hydroxy-2-methylbutanoyl-CoA; (3S)-3-hydroxy-3-methylglutaryl-CoA; (R)-methylmalonyl-CoA; (S)-3-aminoisobutyric acid; (S)-3-hydroxyisobutyric acid; (S)-3-hydroxyisobutyryl-CoA; (S)-methylmalonaldehydic acid; (S)-methylmalonyl-CoA; 2-methyl-1-hydroxypropylthiamine diphosphate; 2-methylacetoacetyl-CoA; 2-methylbutanoyl-CoA; 2-methylcrotonoyl-CoA; 2-oxoglutaric acid; 3-Methyl-1-hydroxybutyl-ThPP; 3-hydroxyisovaleryl-CoA; 3-methyl-2-oxobutanoic acid; 3-methyl-2-oxovaleric acid; 3-methylbut-2-enoyl-CoA; 4-methyl-2-oxopentanoic acid; Coenzyme A; L-glutamic acid; L-isoleucine; L-leucine; L-valine; NAD(+); NADH; S(8)-(2-methylbutanoyl)dihydrolipoamide; S(8)-(2-methylpropanoyl)dihydrolipoamide; S(8)-(3-methylbutanoyl)dihydrolipoamide; acetoacetic acid; acetoacetyl-CoA; acetyl-CoA; dihydrolipoamide; hydrogen peroxide; hydrogencarbonate; hydron; isobutyryl-CoA; isovaleryl-CoA; lipoamide; methacrylyl-CoA; methylmalonic acid; propionyl-CoA; succinic acid; succinyl-CoA; thiamine(1+) diphosphate; trans-3-methylglutaconyl-CoA; water